Olfr1382 (MGI:MGI:3031216)
Organism: Mus musculus
Type: Gene Ontology causal activity model

Annotated activities:
- Or2y12 acts causally upstream of or within sensory perception of smell [sequence alignment: PMID 14611657]
- Or2y12 acts causally upstream of or within G protein-coupled receptor signaling pathway [sequence alignment: PMID 14611657]
- Or2y12 has olfactory receptor activity [sequence alignment: PMID 14611657]
Other statements:
- Or2y12 (located in membrane) [sequence alignment: PMID 14611657]